Kinetic measurements of one enzymatic reaction
Homo sapiens:
  - forward direction; rate law Michaelis-Menten; recombinant; pH 7.3, 37 °C; Km(Ouabain) 3.8e-07 ± 1e-07 M, concentration(Ouabain) 0 to 1e-06 M

Reaction: Ouabain <-> Ouabain (SABIO-RK)